Lysozyme C, milk isozyme (UniProt Q6B411, BMDBP00699, locus 5q23)

Organism: Bos taurus
Type: enzyme
EC: 3.2.1.17
General function: Involved in lysozyme activity
Specific function: Lysozymes have primarily a bacteriolytic function; those in tissues and body fluids are associated with the monocyte-macrophage system and enhance the activity of immunoagents.

Associated metabolites:
N-Acetyl-D-glucosamine; Chitin